Reaction pattern (SMIRKS) and its reactant and product patterns
[#8-:8]-[#6:9](=[O:11])-[#6:10](=[O:12])-[#6:3]!@\[#6:1]([H])=[#6:2]\Cl
[#6:3]-[#6:10](=[O:12])-[#6:9](-[#8-:8])=[O:11].[#8]([H])-[#6:2]-[#6:1](-[#8-])=O

Rule 2-Oxopent-4-enoate derivative + 1-Methyl-2-oxo derivative > Pyruvate derivative + Acetaldehyde or Ketone + Acetate + RH: [#8-:8]-[#6:9](=[O:11])-[#6:10](=[O:12])-[#6:3]!@\[#6:1]([H])=[#6:2]\Cl>>[#6:3]-[#6:10](=[O:12])-[#6:9](-[#8-:8])=[O:11].[#8]([H])-[#6:2]-[#6:1](-[#8-])=O